Organism: Mus musculus
Source: CORUM 5.0

Subunits:
- Kif3a
- Kif3b
- Kifap3

Complex: Kinesin II complex (Kif3a-Kif3b-Kifap3)